# Fur regulon

Organism: Geobacter sp. M21
Source: RegPrecise 3
Regulator type: Transcription factor
Regulation mode: repressor (activator)
Size: 11 genes in 5 operons
Method: comparative genomics reconstruction; positions are relative to the first gene's start codon

Regulated operons:
- feoB1-Gura_3000-ideR. Site: ATGAAAGTGATATTCAT at -63 (score 5.3). Genes: feoB1 (GM21_2625): Ferrous iron transport protein B; Gura_3000 (GM21_2624): hypothetical protein; ideR (GM21_2623): iron (metal) dependent repressor, DtxR family.
- fur. Site: ATGACATCCACTTTCAA at -29 (score 5.1). Genes: fur (GM21_2626): Ferric uptake regulation protein FUR.
- psp. Site: TTGAAACTGAAATACAA at -101 (score 4.4). Genes: psp (GM21_0447): Iron-regulated porin, similar to phosphate-selective porin.
- Gmet_2833. Site: GTGATAACAGTTTTCAT at -119 (score 4.6). Genes: Gmet_2833 (GM21_1219): hypothetical protein.
- PF04966-feoA1-feoA2-feoB2-Ppro_0794. Sites: ATGAAATTAATTTTCAG at -135 (score 5.4); GTGAAAATGAAAATTAA at -38 (score 4.6). Genes: PF04966 (GM21_3768): Iron-regulated porin, similar to carbohydrate-selective porin OprB; feoA1 (GM21_3767): Ferrous iron transport protein A; feoA2 (GM21_3766): Ferrous iron transport protein A; feoB2 (GM21_3765): Ferrous iron transport protein B; Ppro_0794 (GM21_3764): hypothetical protein.

Biological process: Iron homeostasis
Effector: Iron ion, (Fe2+)
Regulator family: FUR
Regulator locus tag: GM21_3769
Regulog: Fur - Desulfuromonadales
